MNXR158645: Acetyl Coenzyme A C-Acyltransferase

Reaction: acetyl-CoA + heptanoyl-CoA = CoA + 3-Oxononanoyl Coenzyme A
Mass and charge balanced.
Compounds:
- acetyl-CoA (MNXM1104266; chebi:57288), C23H34N7O17P3S, charge -4, SMILES CC(=O)SCCNC(=O)CCNC(=O)[C@H](O)C(C)(C)COP(=O)([O-])OP(=O)([O-])OC[C@H]1O[C@@H](N2C=NC3=C2N=CN=C3N)[C@H](O)[C@@H]1OP(=O)([O-])[O-]
- heptanoyl-CoA (MNXM1104615; chebi:78811), C28H44N7O17P3S, charge -4, SMILES CCCCCCC(=O)SCCNC(=O)CCNC(=O)[C@H](O)C(C)(C)COP(=O)([O-])OP(=O)([O-])OC[C@H]1O[C@@H](N2C=NC3=C2N=CN=C3N)[C@H](O)[C@@H]1OP(=O)([O-])[O-]
- CoA (MNXM727276; chebi:57287), C21H32N7O16P3S, charge -4, SMILES CC(C)(COP(=O)([O-])OP(=O)([O-])OC[C@H]1O[C@@H](N2C=NC3=C2N=CN=C3N)[C@H](O)[C@@H]1OP(=O)([O-])[O-])[C@@H](O)C(=O)NCCC(=O)NCCS
- 3-Oxononanoyl Coenzyme A (MNXM744553; biggM:M00889), C30H46N7O18P3S, charge -4, SMILES CCCCCCC(=O)CC(=O)SCCNC(=O)CCNC(=O)[C@H](O)C(C)(C)COP(=O)([O-])OP(=O)([O-])OC[C@H]1O[C@@H](N2C=NC3=C(N)N=CN=C32)[C@H](O)[C@@H]1OP(=O)([O-])[O-]

The same reaction in each source database:
- BiGG HMR_3197 (Acetyl Coenzyme A C-Acyltransferase): Acetyl-CoA + Heptanoyl Coenzyme A = Coenzyme A + 3-Oxononanoyl Coenzyme A
